Sterol Metabolism in Synechocystis sp. PCC 6803
Subsystem of iSynCJ816, a genome-scale metabolic model of Synechocystis sp. PCC 6803. It holds 1 reaction and 1 gene.
The model file names no subsystems; reactions are grouped by the subsystem or pathway that their identifiers have in BiGG, VMH, KEGG or MetaCyc, so a group may be only a fragment of its pathway.

1. Squalene synthase, EC 2.5.1.21
   2 Farnesyl diphosphate + H+ + NADPH <-> NADP+ + 2 Diphosphate + Squalene C30H50  (cytosol)
   Genes: SGL_RS16655